RHEA:57512: chlorobenzene dioxygenase

Enzyme classification: EC 1.14.12.26, chlorobenzene dioxygenase
Equation: chlorobenzene + NADH + O2 + H(+) = (1R,2R)-3-chlorocyclohexa-3,5-diene-1,2-diol + NAD(+)
Participants:
- chlorobenzene: CHEBI:28097; formula C6H5Cl, charge 0; SMILES Clc1ccccc1
- NADH [NADH(2−)]: CHEBI:57945; formula C21H27N7O14P2, charge -2; SMILES NC(=O)C1=CN([C@@H]2O[C@H](COP(=O)([O-])OP(=O)([O-])OC[C@H]3O[C@@H](n4cnc5c(N)ncnc54)[C@H](O)[C@@H]3O)[C@@H](O)[C@H]2O)C=CC1
- O2 [dioxygen]: CHEBI:15379; formula O2, charge 0; SMILES O=O
- H(+) [hydron]: CHEBI:15378; formula H, charge 1; SMILES [H+]
- (1R,2R)-3-chlorocyclohexa-3,5-diene-1,2-diol: CHEBI:19981; formula C6H7ClO2, charge 0; SMILES O[C@@H]1C=CC=C(Cl)[C@@H]1O
- NAD(+) [NAD(1−)]: CHEBI:57540; formula C21H26N7O14P2, charge -1; SMILES NC(=O)c1ccc[n+]([C@@H]2O[C@H](COP(=O)([O-])OP(=O)([O-])OC[C@H]3O[C@@H](n4cnc5c(N)ncnc54)[C@H](O)[C@@H]3O)[C@@H](O)[C@H]2O)c1
Reaction SMILES (left to right): ClC1=CC=CC=C1.NC(=O)C1=CN([C@@H]2O[C@H](COP(=O)([O-])OP(=O)([O-])OC[C@H]3O[C@@H](N4C=NC5=C4N=CN=C5N)[C@H](O)[C@@H]3O)[C@@H](O)[C@H]2O)C=CC1.O=O.[H+]>>O[C@@H]1C=CC=C(Cl)[C@@H]1O.NC(=O)C1=CC=C[N+]([C@@H]2O[C@H](COP(=O)([O-])OP(=O)([O-])OC[C@H]3O[C@@H](N4C=NC5=C4N=CN=C5N)[C@H](O)[C@@H]3O)[C@@H](O)[C@H]2O)=C1
Status: approved, chemically balanced.
Cross-references: KEGG R06856

Enzymes curated in Swiss-Prot (2 proteins, 1 organisms):
- Cupriavidus sp. (strain PS12): tecA1, Chlorobenzene dioxygenase subunit alpha (O24676; experimental; PMID:11526005, PMID:9249026); tecA2, Chlorobenzene dioxygenase subunit beta (O24677; experimental; PMID:11526005, PMID:9249026)

Literature: PMID:8526500, PMID:9148781, PMID:9249026, PMID:9791099
